Rab11fip2: innate immunity interactions
Curated in InnateDB. Organism: Mus musculus.

- Complex of 291 interactors (physical association; G3bp1 rna, Mug1 rna, Sepsecs rna, Kif24 rna, Rtn3 rna, Tmem210 rna, Bpifb5 rna, Bcas1 rna, Mamld1 rna, 4933411K16Rik rna, Mfge8 rna, Tead3 rna, Cope rna, P4htm rna, Dnttip1 rna, Rab11fip2 rna, Dnajc10 rna, Src rna, Fbxo28 rna, Fstl4 rna, Mrpl15 rna, Zc3h10 rna, Mob3b rna, Mt4 rna, Bdkrb1 rna, Hmox1 rna, 6030452D12Rik rna, Ubr3 rna, Ikbke rna, Ctnna1 rna, Dcaf7 rna, Kndc1 rna, Camk1g rna, Dcaf5 rna, Hira rna, Ranbp2 rna, Kpnb1 rna, Mink1 rna, BC025446 rna, 1700019G17Rik rna, Ddx17 rna, Taar9 rna, Pgf rna, Mapk8ip2 rna, Rps2 rna, Slc25a4 rna, Chid1 rna, Slc25a1 rna, Pycrl rna, Tmprss3 rna, Gm6460 rna, Draxin rna, Tnxb rna, Fus rna, Rangap1 rna, Stk17b rna, Gtpbp6 rna, Fgfr4 rna, Miox rna, 2310061C15Rik rna, Tnrc6c rna, Nlrc5 rna, Epn1 rna, Dlst rna, Neu1 rna, Asb13 rna, Rere rna, Luc7l2 rna, Srsf1 rna, Ccnc rna, Ebf4 rna, Chd4 rna, Mknk2 rna, Hadh rna, Scarf2 rna, 2310036O22Rik rna, Acsf2 rna, Cxcr4 rna, Ddi2 rna, Mtch2 rna, Zfp692 rna, Ifngr2 rna, March6 rna, Rundc3a rna, Snhg3 rna, Kpna2 rna, Sox15 rna, BC005537 rna, Hdac10 rna, Pcsk7 rna, Npm3 rna, Pfkl rna, Gabarap rna, Serpina10 rna, Ddx51 rna, Sdk2 rna, Csnk1g2 rna, Pi4ka rna, Rnf115 rna, Sumo3 rna, Gnpat rna, Masp2 rna, Tbrg4 rna, Vamp2 rna, Sdf2l1 rna, Alg9 rna, Cth rna, Parvg rna, Tssk5 rna, Sh3rf1 rna, Zranb2 rna, Sec24c rna, Recql5 rna, Psmd6 rna, Parl rna, Rsl24d1 rna, Rnf5 rna, Mdn1 rna, Rab4b rna, Rexo1 rna, Thumpd3 rna, Atp13a2 rna, Pou2af1 rna, Timm23 rna, Chd3 rna, Tmbim6 rna, Ifrd2 rna, Srsf5 rna, Gnas rna, Smg5 rna, Hnrnpab rna, Mal rna, Pex19 rna, Srpr rna, Rnf4 rna, Olfr1163 rna, Traf2 rna, Bap1 rna, Aspa rna, Shisa5 rna, Acaca rna, Ddx50 rna, Olfr684 rna, Rbx1 rna, Coq6 rna, Dtnb rna, Eif4g1 rna, Morc2a rna, Opn5 rna, Anapc2 rna, Lrrc33 rna, Rabggtb rna, Pdia6 rna, Tcf3 rna, Glt8d1 rna, Wdr61 rna, Inhbb rna, Adnp2 rna, Ilf3 rna, Ubp1 rna, Ranbp3 rna, R3hdm1 rna, Mcm7 rna, Xrn2 rna, Hiat1 rna, Mcm4 rna, Pa2g4 rna, P2rx4 rna, Dand5 rna, Slc29a1 rna, Elovl1 rna, Ccna2 rna, Rbm38 rna, Dtymk rna, Appbp2 rna, ORF61 rna, Mef2d rna, Mkrn1 rna, Tkt rna, Ddx49 rna, Dgkz rna, Amy1 rna, Nat10 rna, Ankzf1 rna, Cabin1 rna, Ptp4a2 rna, Lactb2 rna, Pml rna, Imp3 rna, Polr2d rna, Bst2 rna, Emd rna, 2010204K13Rik rna, D4Wsu53e rna, Lrrc71 rna, Rcl1 rna, Arhgap23 rna, Ahcy rna, Bhlhe40 rna, Cyb5r1 rna, Bag3 rna, Ivns1abp rna, Lphn1 rna, Ak2 rna, Spcs3 rna, Tug1 rna, Nedd8 rna, B4galt1 rna, Pitpnm2 rna, 2410001C21Rik rna, Actc1 rna, Rasal1 rna, Rnf123 rna, TDPOZ1 rna, 1300001I01Rik rna, Xrcc6bp1 rna, Rer1 rna, Cyb5b rna, Pcnp rna, Stmn1 rna, Nup62 rna, Gna11 rna, Ncapd2 rna, Dpp7 rna, Vipas39 rna, Arfgap1 rna, Cd72 rna, Mll2 rna, Klhdc2 rna, Mll3 rna, Rmnd1 rna, 2810008D09Rik rna, Wdr77 rna, Slc35c2 rna, Tlk2 rna, Pdcd6 rna, Irf3 rna, Rgl2 rna, Rrnad1 rna, Clk1 rna, BC005624 rna, Zcchc17 rna, Fermt3 rna, Dync1li1 rna, Ing4 rna, Ace rna, Mettl22 rna, Tef rna, Dnaja3 rna, Pafah1b3 rna, Pdcd11 rna, Atp2a1 rna, Sall1 rna, Ctsa rna, Atg4d rna, Rbm6 rna, Slc25a12 rna, Psmb7 rna, Dctn2 rna, Ino80 rna, Chtop rna, Fbxl3 rna, Bmi1 rna, Csnk1d rna, Arl1 rna, Clcn4-2 rna, Tuba3a rna, Oxct1 rna, Trim25 rna, Tbc1d23 rna, Pnp rna, Mbtd1 rna, Trim11 rna, Akt3 rna, Kif1c rna, Prpsap1 rna, Smap2 rna, Larp1 rna, Olfr456 rna, Supt4h1 rna, Spata2 rna, Uhrf1bp1l rna, Sae1 rna). rna immunoprecipitation, B cell, spleen, PMID 23553835